One subsystem of hanpo-GEM, a genome-scale metabolic model of Ogataea polymorpha: 19 reactions and 33 genes.

1. alpha,alpha-trehalase, EC 3.2.1.28
   H2O + trehalose => 2 D-glucose  (vacuole)
   Genes: Hanpo2_41784 or Hanpo2_82307

2. alpha-glucosidase, EC 3.2.1.10, 3.2.1.20
   H2O + maltose => 2 D-glucose  (cytoplasm)
   Genes: Hanpo2_15360

3. hexokinase (D-glucose:ATP), EC 2.7.1.1, 2.7.1.2
   ATP + D-glucose => ADP + D-glucose 6-phosphate + H+  (cytoplasm)
   Genes: Hanpo2_51058 or Hanpo2_99403
   Evidence: PMID 6394965

4. alpha,alpha-trehalose-phosphate synthase (UDP-forming), EC 2.4.1.15, 3.1.3.12
   D-glucose 6-phosphate + UDP-D-glucose => alpha,alpha-trehalose 6-phosphate + H+ + UDP  (cytoplasm)
   Genes: ((Hanpo2_15790 or Hanpo2_16607) and Hanpo2_15790 and (Hanpo2_16492 or Hanpo2_16607)) or ((Hanpo2_15790 or Hanpo2_16607) and Hanpo2_15790 and Hanpo2_16492)
   Evidence: PMID 21623372

5. trehalose-phosphatase, EC 2.4.1.15, 3.1.3.12
   alpha,alpha-trehalose 6-phosphate + H2O => phosphate + trehalose  (cytoplasm)
   Genes: ((Hanpo2_15790 or Hanpo2_16607) and Hanpo2_15790 and (Hanpo2_16492 or Hanpo2_16607)) or ((Hanpo2_15790 or Hanpo2_16607) and Hanpo2_15790 and Hanpo2_16492)
   Evidence: PMID 21623372

6. alpha,alpha-trehalase, EC 3.2.1.28
   H2O + trehalose => 2 D-glucose  (cytoplasm)
   Genes: Hanpo2_82307
   Evidence: PMID 8764988

7. glucose-6-phosphate isomerase, EC 5.3.1.9
   D-glucose 6-phosphate <=> D-fructose 6-phosphate  (cytoplasm)
   Genes: Hanpo2_15567
   Evidence: PMID 8435847

8. phosphoglucomutase, EC 5.4.2.2
   D-glucose 6-phosphate <=> D-glucose 1-phosphate  (cytoplasm)
   Genes: Hanpo2_102034
   Evidence: PMID 18042468, 8119301

9. UTP-glucose-1-phosphate uridylyltransferase, EC 2.7.7.9
   D-glucose 1-phosphate + H+ + UTP <=> diphosphate + UDP-D-glucose  (cytoplasm)
   Genes: Hanpo2_17354
   Evidence: PMID 7588797

10. 1,3-beta-glucan synthase, EC 2.4.1.34
   UDP-D-glucose [cytoplasm] => (1->3)-beta-D-glucan [cell envelope] + H+ [cytoplasm] + UDP [cytoplasm]
   Genes: (Hanpo2_15687 or Hanpo2_75503 or Hanpo2_93573) or (Hanpo2_15687 or Hanpo2_75503 or Hanpo2_93573) or ((Hanpo2_15687 or Hanpo2_75503 or Hanpo2_93573) and (Hanpo2_85337 or Hanpo2_87824))
   Evidence: PMID 7649185

11. glycogen (starch) synthase, EC 2.4.1.11, 2.4.1.186
   H2O + UDP-D-glucose => glycogen + H+ + UDP  (cytoplasm)
   Genes: (Hanpo2_101503 and Hanpo2_17433) or (Hanpo2_101503 and OLD_sce_YKR058W) or (Hanpo2_17433 and Hanpo2_101503) or (OLD_sce_YKR058W and Hanpo2_101503)
   Evidence: PMID 8900126

12. glucan 1,4-alpha-glucosidase, EC 2.4.1.25, 3.2.1.33
   glycogen + H2O => D-glucose  (cytoplasm)
   Genes: Hanpo2_88763
   Evidence: PMID 11094287

13. glycogen phosphorylase, EC 2.4.1.1
   glycogen + phosphate => D-glucose 1-phosphate  (cytoplasm)
   Genes: Hanpo2_15696

14. exo-1,3-beta-glucan glucohydrase, EC 3.2.1.58, 3.2.1.6
   (1->3)-beta-D-glucan + H2O => D-glucose  (extracellular)
   Genes: Hanpo2_15108 or Hanpo2_16910 or Hanpo2_77308 or Hanpo2_81233 or Hanpo2_96880 or OLD_rhto_RHTO_02076
   Evidence: PMID 8458852

15. glucan 1,4-alpha-glucosidase, vacuole, EC 3.2.1.3
   glycogen + H2O => D-glucose  (vacuole)
   Genes: Hanpo2_98329
   Evidence: PMID 11486014

16. hexokinase (D-fructose:ATP), EC 2.7.1.1
   ATP + D-fructose => ADP + D-fructose 6-phosphate + H+  (cytoplasm)
   Genes: Hanpo2_51058 or Hanpo2_99403

17. hexokinase (D-mannose:ATP), EC 2.7.1.1
   ATP + D-mannose => ADP + D-mannose 6-phosphate + H+  (cytoplasm)
   Genes: Hanpo2_51058 or Hanpo2_99403

18. phosphopentomutase, EC 5.4.2.2, 5.4.2.7
   alpha-D-ribose 1-phosphate(2-) <=> ribose-5-phosphate  (cytoplasm)
   Genes: Hanpo2_102034 or Hanpo2_75847

19. cellobiose glucohydrolase, EC 3.2.1.21
   cellobiose + H2O => 2 D-glucose  (cytoplasm)
   Genes: Hanpo2_12856 or Hanpo2_15968 or Hanpo2_17298 or Hanpo2_48500

Genes: Hanpo2_15687, Hanpo2_75503, Hanpo2_93573, Hanpo2_85337, Hanpo2_87824, Hanpo2_41784, Hanpo2_82307, Hanpo2_15790, Hanpo2_16607, Hanpo2_16492, Hanpo2_15360, Hanpo2_15108, Hanpo2_16910, Hanpo2_77308, Hanpo2_81233, Hanpo2_96880, OLD_rhto_RHTO_02076, Hanpo2_88763, Hanpo2_98329, Hanpo2_15567, Hanpo2_101503, Hanpo2_17433, OLD_sce_YKR058W, Hanpo2_15696, Hanpo2_51058, Hanpo2_99403, Hanpo2_102034, Hanpo2_75847, Hanpo2_17354, Hanpo2_12856, Hanpo2_15968, Hanpo2_17298, Hanpo2_48500

Subsystem: Starch and sucrose metabolism